# C1y-C5a:*-*:C1b+C1y+O2x-C1b+C1c+O5a; C1z-C5a:O2x-*:C1b+C1y+O1a-C1b+C1c+O5a; O2x-O5a:C1z-*:C1y-C5a
KEGG reaction class RC00401 (atom-type changes at the reaction centre, the different atoms and the matched atoms)

Substrate-product pairs
- D-Fructose / 5-Dehydro-D-fructose

Reactions
- D-Fructose + NADP+ <=> 5-Dehydro-D-fructose + NADPH + H+ (R08651)
- D-Fructose + Ubiquinone <=> 5-Dehydro-D-fructose + Ubiquinol (R00873)
